Curated chemical-gene interactions, Comparative Toxicogenomics Database
Organism: Rattus norvegicus

Effects on cell and tissue processes:
- the compound results in decreased acetylcholinesterase activity, in Cerebrum (PMID 27738198)
- the compound results in decreased acetylcholinesterase activity, in Cerebellum (PMID 27738198)
- [the compound affects glutathione metabolic process] which results in increased abundance of Glutathione, in Cerebrum (PMID 27738198)
- [the compound affects glutathione metabolic process] which results in increased abundance of Glutathione, in Cerebellum (PMID 27738198)
- [the compound results in increased membrane lipid catabolic process] which results in increased abundance of Malondialdehyde, in Cerebrum (PMID 27738198)
- [the compound results in increased membrane lipid catabolic process] which results in increased abundance of Malondialdehyde, in Cerebellum (PMID 27738198)
- the compound results in increased negative regulation of catalase activity, in Cerebrum (PMID 27738198)
- the compound results in increased negative regulation of catalase activity, in Cerebellum (PMID 27738198)
- the compound results in increased negative regulation of superoxide dismutase activity, in Cerebrum (PMID 27738198)
- the compound results in increased positive regulation of hydrogen peroxide biosynthetic process, in Cerebellum (PMID 27738198)
- the compound results in increased positive regulation of hydrogen peroxide biosynthetic process, in Cerebrum (PMID 27738198)
- the compound results in increased positive regulation of protein oxidation, in Cerebrum (PMID 27738198)
- the compound results in increased positive regulation of protein oxidation, in Cerebellum (PMID 27738198)
- the compound results in increased positive regulation of P-type sodium:potassium-exchanging transporter activity, in Cerebrum (PMID 27738198)
- the compound results in increased positive regulation of P-type sodium:potassium-exchanging transporter activity, in Cerebellum (PMID 27738198)
- the compound results in increased P-type magnesium transporter activity, in Cerebrum (PMID 27738198)
- the compound results in increased P-type magnesium transporter activity, in Cerebellum (PMID 27738198)

Compound: penconazole (MeSH C087058)
